MNXR191998: S-methyl-5-thioribose kinase

Reaction: 5-(methylsulfanyl)-alpha-D-ribose 1-phosphate (MNXM1363840) + H(+) (MNXM1) + ADP (MNXM40333) = ATP (MNXM3) + aldehydo S-methyl-5-thio-D-ribose (MNXM729971)
Mass and charge balanced.
Compounds:
- 5-(methylsulfanyl)-alpha-D-ribose 1-phosphate (MNXM1363840; chebi:58533), C6H11O7PS, charge -2, SMILES CSC[C@H]1O[C@H](OP(=O)([O-])[O-])[C@H](O)[C@@H]1O
- H(+) (MNXM1; mnx:PROTON), H, charge 1, SMILES [H+]
- ADP (MNXM40333; chebi:456216), C10H12N5O10P2, charge -3, SMILES NC1=NC=NC2=C1N=CN2[C@@H]1O[C@H](COP(=O)([O-])OP(=O)([O-])[O-])[C@@H](O)[C@H]1O
- ATP (MNXM3; chebi:30616), C10H12N5O13P3, charge -4, SMILES NC1=NC=NC2=C1N=CN2[C@@H]1O[C@H](COP(=O)([O-])OP(=O)([O-])OP(=O)([O-])[O-])[C@@H](O)[C@H]1O
- aldehydo S-methyl-5-thio-D-ribose (MNXM729971; chebi:16895), C6H12O4S, charge 0, SMILES CSC[C@@H](O)[C@@H](O)[C@@H](O)C=O
EC numbers: 2.7.1.100 (S-methyl-5-thioribose kinase)

The same reaction in each source database:
- SABIO-RK 3864: ATP + 5-Methylthio-D-ribose = ADP + 5-Methylthio-D-ribose 1-phosphate
